Automatic matches of the figure's words to Homo sapiens gene names (unchecked): VAMP3, VAMP4, VTI1A, YKT6, CAT, RAB6A, GPI

Caption: ST/SLT upon binding Gb3 can enter the cell by clathrin-dependent endocytosis, and also by clathrin-independent mechanism from lipid rich, plasma membrane microdomains (lipid rafts). ST/SLT initially accumulates in EE and from there it moves in retrograde fashion to the TGN. During transport to the TGN, ST/SLT subunit A is digested by the protease furin resulting in the cleavage of subunit A into two fragments (A1 and A2) that are held together by an internal disulfide bond. ST/SLT continues its journey to the ER, where the enzyme PDI releases fragment A1 from the rest of the molecule. A1, which retains the toxic enzymatic activity, translocates then to the cytosol from the ER, allegedly using the cellular ERAD machinery. Abbreviations: EE, early endosomes; ER, endoplasmic reticulum; ERAD, ER-associated protein degradation; GA, Golgi apparatus; GPI, glycosylphosphatidylinositol-linked proteins; N, nucleus; PDI, protein disulfide isomerase; ST, Shiga toxin; SLT, Shiga-like toxin; TGN, trans-Golgi network.
Paper: ALTERNATE ROUTES FOR DRUG DELIVERY TO THE CELL INTERIOR. Maria Teresa Tarragó-Trani, et al. Adv Drug Deliv Rev. ;59(8):782-797. PMC2134838, F2
Pathway figure: ALTERNATE ROUTES FOR DRUG DELIVERY TO THE CELL INTERIOR
